Candidate Homo sapiens genes, from OCR of the figure and alias matching: HBEGF, EGFR, GRB2, SRC

Caption: This schematic diagram illustrates proposed mER-mediated mechanisms that can mediate rapid estradiol-induced ERK1/2 activation. Pathway 1 represents G-protein-like transactivation of epidermal growth factor receptor (EGFR) proposed to occur via GPR30 or ERα induction of MMP-mediated heprin-bound EGF (HB-EGF) shedding; Pathway 2 shows the mechanism proposed to involve direct interaction of ERα with Shc which acts to couple the activated ER to the ras/ERK pathway; Pathway 3 is a cascade involving the interaction of the ER with the adaptor protein PELP/MNAR 1, or directly interacting with c-Src to stimulate c-Src kinase, which in turn activates Ras to link the activated ER to ERK-MAPK pathway; Pathway 4 shows the G-protein and Src-kinase dependent, EGF-receptor independent pathway operative in cerebellar granule cells. The site of inhibition for specific antagonists used to elucidate the pathway of rapid cerebellar signaling are indicted. The dotted arrow indicates the identified rapid intracellular estrogen signaling pathway that stimulates protein phosphatase 2A (PP2A) activity in granule cells. This phosphatase pathway is independent of Gαi-signaling and is also PKA independent. PP2A activation is required, along with rapid ERK-activation, for estrogen to induce calpain-mediated cell death in granule cell precursors. Key protein kinase activation phosphorylation sites are indicated with a red P. The PI3K pathway is included to illustrate that EGF-receptor activation in granule cells activates both the ERK & PI3K pathways, but estrogen only stimulates ERK-signaling.
Paper: Rapid Signaling Mechanisms of Estrogens in the Developing Cerebellum. Scott M. Belcher. Brain Res Rev. ;57(2):481-492. PMC2322867, Figure 2
Pathway figure: Rapid Signaling Mechanisms of Estrogens in the Developing Cerebellum
